Caption: Schematic diagram of detected biochemicals in glycolysis and pentose phosphate pathway. Changes of metabolite concentration are indicated by arrows (↑), in yellow for diabetic plasma samples and in red for blastocoel fluid from 6 day old blastocysts of diabetic rabbit.
Paper: Metabolic Profiling in Blastocoel Fluid and Blood Plasma of Diabetic Rabbits. Maria Schindler, et al. Int J Mol Sci. 2020 Feb;21(3):919. PMC7037143, F3
Pathway figure: Detected biochemicals in glycolysis and pentose phosphate pathway
